# Transferred to 1.14.14.124
EC 1.14.13.197
Class: Oxidoreductases > Acting on paired donors, with incorporation or reduction of molecular oxygen > With NADH or NADPH as one donor, and incorporation of one atom of oxygen into the other donor

Reactions in KEGG
- Dihydromonacolin L acid + Oxygen + [Reduced NADPH---hemoprotein reductase] <=> Monacolin L acid + [Oxidized NADPH---hemoprotein reductase] + 2 H2O (R10793)
- Dihydromonacolin L acid + Oxygen + [Reduced NADPH---hemoprotein reductase] <=> 3alpha-Hydroxy-3,5-dihydromonacolin L acid + [Oxidized NADPH---hemoprotein reductase] + H2O (R10791)

Comment
- Transferred entry: dihydromonacolin L hydroxylase. Now EC 1.14.14.124, dihydromonacolin L hydroxylase

History
- EC 1.14.13.197 created 2014, deleted 2018
